Protoporphyrin-IX biosynthesis in Shewanella sp. (strain MR-4)

Class: Porphyrin-containing compound metabolism

Sub-pathway: 5-aminolevulinate from L-glutamyl-tRNA(Glu)
Step 1 of 2: Glutamyl-tRNA reductase, gene hemA (Shewmr4_3170), UniProt Q0HFC7, EC 1.2.1.70
  (S)-4-amino-5-oxopentanoate + tRNA(Glu) + NADP(+) = L-glutamyl-tRNA(Glu) + NADPH + H(+) [RHEA:12344]
  Function: Catalyzes the NADPH-dependent reduction of glutamyl-tRNA(Glu) to glutamate 1-semialdehyde (GSA).
  Evidence for the pathway: by sequence model
Step 2 of 2: Glutamate-1-semialdehyde 2,1-aminomutase, gene hemL (Shewmr4_2893), UniProt Q0HG53, EC 5.4.3.8
  (S)-4-amino-5-oxopentanoate = 5-aminolevulinate [RHEA:14265]
  Cofactors: pyridoxal 5'-phosphate
  Location: Cytoplasm
  Evidence for the pathway: by sequence model

Sub-pathway: coproporphyrinogen-III from 5-aminolevulinate
Step 2 of 4: Porphobilinogen deaminase, gene hemC (Shewmr4_0388), UniProt Q0HN99, EC 2.5.1.61
  4 porphobilinogen + H2O = hydroxymethylbilane + 4 NH4(+) [RHEA:13185]
  Cofactors: dipyrromethane
  Function: Tetrapolymerization of the monopyrrole PBG into the hydroxymethylbilane pre-uroporphyrinogen in several discrete steps.
  Evidence for the pathway: by sequence model
Step 4 of 4: Uroporphyrinogen decarboxylase, gene hemE (Shewmr4_0439), UniProt Q0HN48, EC 4.1.1.37
  uroporphyrinogen III + 4 H(+) = coproporphyrinogen III + 4 CO2 [RHEA:19865]
  Location: Cytoplasm
  Evidence for the pathway: by sequence model

Sub-pathway: protoporphyrinogen-IX from coproporphyrinogen-III (O2 route)
Step 1 of 1: Oxygen-dependent coproporphyrinogen-III oxidase, gene hemF (Shewmr4_0035), UniProt Q0HPA0, EC 1.3.3.3
  coproporphyrinogen III + O2 + 2 H(+) = protoporphyrinogen IX + 2 CO2 + 2 H2O [RHEA:18257]
  Cofactors: a divalent metal cation
  Location: Cytoplasm
  Function: Involved in the heme biosynthesis. Catalyzes the aerobic oxidative decarboxylation of propionate groups of rings A and B of coproporphyrinogen-III to yield the vinyl groups in protoporphyrinogen-IX.
  Evidence for the pathway: by sequence model
